Probable tRNA sulfurtransferase (gene THII, UniProt A5UKU4, HMDBP12332); also called Sulfur carrier protein ThiS sulfurtransferase, Thiamine biosynthesis protein ThiI, tRNA 4-thiouridine synthase

Organism: Methanobrevibacter smithii ATCC 35061
EC: 2.8.1.4
Specific function: Catalyzes the ATP-dependent transfer of a sulfur to tRNA to produce 4-thiouridine in position 8 of tRNAs, which functions as a near-UV photosensor. Also catalyzes the transfer of sulfur to the sulfur carrier protein ThiS, forming ThiS-thiocarboxylate. This is a step in the synthesis of thiazole, in the thiamine biosynthesis pathway. The sulfur is donated as persulfide by IscS.
Domains: ThiI (PF02568), THUMP (PF02926)

Associated metabolites:
4-Thiouridine

Pathways:
Biosynthesis of cofactors (map01240); Sulfur relay system (map04122); thiamine diphosphate biosynthesis; Thiamine metabolism (map00730)

Gene Ontology:
Biological process: tRNA thio-modification; thiamine diphosphate biosynthetic process; thiamine biosynthetic process
Cellular component: cytoplasm
Molecular function: sulfurtransferase activity; tRNA adenylyltransferase activity; tRNA binding; ATP binding

References:
PMID 17563350